Organism: Bacteroides fragilis (strain ATCC 25285 / DSM 2151 / CCUG 4856 / JCM 11019 / LMG 10263 / NCTC 9343 / Onslow / VPI 2553 / EN-2)

Sub-pathway: chorismate from D-erythrose 4-phosphate and phosphoenolpyruvate
Step 5 of 7: Shikimate kinase, gene aroK (BF0192), UniProt Q5LIQ7, EC 2.7.1.71
  shikimate + ATP = 3-phosphoshikimate + ADP + H(+) [RHEA:13121]
  Cofactors: Mg(2+)
  Location: Cytoplasm
  Function: Catalyzes the specific phosphorylation of the 3-hydroxyl group of shikimic acid using ATP as a cosubstrate.
  Evidence for the pathway: by sequence model
Step 6 of 7: 3-phosphoshikimate 1-carboxyvinyltransferase, gene aroA (BF0666), UniProt Q5LHG9, EC 2.5.1.19
  3-phosphoshikimate + phosphoenolpyruvate => 5-O-(1-carboxyvinyl)-3-phosphoshikimate + phosphate [RHEA:21256]
  Location: Cytoplasm
  Function: Catalyzes the transfer of the enolpyruvyl moiety of phosphoenolpyruvate (PEP) to the 5-hydroxyl of shikimate-3-phosphate (S3P) to produce enolpyruvyl shikimate-3-phosphate and inorganic phosphate.
  Evidence for the pathway: by sequence model
Step 7 of 7: Chorismate synthase, gene aroC (BF3584), UniProt Q5L9G0, EC 4.2.3.5
  5-O-(1-carboxyvinyl)-3-phosphoshikimate = chorismate + phosphate [RHEA:21020]
  Cofactors: FMNH2
  Evidence for the pathway: by sequence model

Pathway: chorismate biosynthesis (metabolic intermediate biosynthesis) in Bacteroides fragilis (strain ATCC 25285 / DSM 2151 / CCUG 4856 / JCM 11019 / LMG 10263 / NCTC 9343 / Onslow / VPI 2553 / EN-2).
